BECN1: pathway-derived functional interactions
Reactome functional interaction network. Organism: Homo sapiens.

BECN1 acts on [activation] GABARAP, GABARAPL1, GABARAPL2, MAP1LC3A, MAP1LC3B, MAP1LC3C.
BECN1 inhibits (-) [inhibition] SAR1B, SEC23A, SEC24A, SEC24B, SEC24C, SEC24D.
BECN1 is acted on by [activation] ATG9A.
BECN1 is acted on by [catalysis, same complex, shared input] ISG15.
BECN1 is acted on by [catalysis, shared input] ARIH1, HERC5, UBE2L6.
BECN1 is acted on by [catalysis] ATG101, ATG13, PRKAA1, PRKAA2, PRKAB1, PRKAB2, PRKAG1, PRKAG2, PRKAG3, RB1CC1, ULK1, USP18.
BECN1 is acted on by [expression control] CTCF, RAD21.
BECN1 is functionally linked, without direction, to [same complex, same reaction, shared input] B2M, HLA-A, HLA-B, HLA-C, HLA-E, HLA-F, HLA-G, HLA-H.
BECN1 is functionally linked, without direction, to [same complex, shared input] AMBRA1, DYNLL1, DYNLL2.
BECN1 is functionally linked, without direction, to [same complex] ATG14, PIK3C3, PIK3R4, USP13, UVRAG.
BECN1 is functionally linked, without direction, to [same reaction] CHMP2A, CHMP2B, CHMP3, CHMP4A, CHMP4B, CHMP4C, CHMP6, CHMP7.